MNXR135247: diphthine:ammonia ligase (ADP-forming)

Reaction: H(+) + ADP + Diphthamide + phosphate = ATP + NH4(+) + Diphthine
Mass and charge balanced.
Compounds:
- H(+) (MNXM1; mnx:PROTON), H, charge 1, SMILES [H+]
- ADP (MNXM40333; chebi:456216), C10H12N5O10P2, charge -3, SMILES NC1=NC=NC2=C1N=CN2[C@@H]1O[C@H](COP(=O)([O-])OP(=O)([O-])[O-])[C@@H](O)[C@H]1O
- Diphthamide (MNXM736861; seedM:cpd11953), C14H23N6O3*2, charge 1, SMILES [*]NC(=O)[C@H](CC1=CNC(CC[C@@H](C(N)=O)[N+](C)(C)C)=N1)NC([*])=O
- phosphate (MNXM9; chebi:43474), HO4P, charge -2, SMILES [H]OP(=O)([O-])[O-]
- ATP (MNXM3; chebi:30616), C10H12N5O13P3, charge -4, SMILES NC1=NC=NC2=C1N=CN2[C@@H]1O[C@H](COP(=O)([O-])OP(=O)([O-])OP(=O)([O-])[O-])[C@@H](O)[C@H]1O
- NH4(+) (MNXM729302; chebi:28938), H4N, charge 1, SMILES [H][N+]([H])([H])[H]
- Diphthine (MNXM735384; seedM:cpd11893), C14H21N5O4*2, charge 0, SMILES [*]NC(=O)[C@H](CC1=CNC(CC[C@@H](C(=O)[O-])[N+](C)(C)C)=N1)NC([*])=O
EC numbers: 6.3.1.14 (diphthine--ammonia ligase); 6.3.2.22 (Transferred entry: 6.3.1.14)

The same reaction in each source database:
- ModelSEED rxn06425 (diphthine:ammonia ligase (ADP-forming); Diphthine:ammonia ligase (ADP-forming); R03613): ATP + NH3 + Diphthine = ADP + Phosphate + H+ + Diphthamide
